A mathematical model

Compartments: Lung (size 1) ; GI Lumen (size 1) ; Extra Tissue Blood; liver blood ; liver tissue ; kidney blood ; Kidney tissue ; rest of body blood ; rest of body tissue ; filtrate compartment (size 1) ; urine compartment (size 1) ; feces compartment (size 1) 

Species
- amount in lung [Lung]: symbol ALU; initial 0
- amount in gut lumen [GI Lumen]: symbol AGILumen; initial 0
- free amount in extra tissue blood [Extra Tissue Blood]: symbol AETB_Free; initial 0
- Plasma protein bound amount in extra tissue blood [Extra Tissue Blood]: symbol AETB_PP; initial 0
- Red blood cell bound amount in extra tissue blood [Extra Tissue Blood]: symbol AETB_RBC; initial 0
- free amount in liver blood [liver blood]: symbol ALiverB_Free; initial 0
- Plasma protein bound amount in liver blood [liver blood]: symbol ALiverB_PP; initial 0
- Red blood cell bound amount in liver blood [liver blood]: symbol ALiverB_RBC; initial 0
- free amount in liver tissue [liver tissue]: symbol ALiverT_Free; initial 0
- metallothionine bound amount in liver tissue [liver tissue]: symbol ALiverT_MT; initial 0
- free amount in kidney blood [kidney blood]: symbol AKidneyB_Free; initial 0
- Plasma protein bound amount in kidney blood [kidney blood]: symbol AKidneyB_PP; initial 0
- Red blood cell bound amount in kidney blood [kidney blood]: symbol AKidneyB_RBC; initial 0
- free amount in kidney tissue [Kidney tissue]: symbol AKidneyT_Free; initial 0
- metallothionine bound amount in kidney tissue [Kidney tissue]: symbol AKidneyT_MT; initial 0
- free amount in rest of body blood [rest of body blood]: symbol ARBB_Free; initial 0
- Plasma protein bound amount in rest of body blood [rest of body blood]: symbol ARBB_PP; initial 0
- Red blood cell bound amount in rest of body blood [rest of body blood]: symbol ARBB_RBC; initial 0
- free amount in rest of body tissue [rest of body tissue]: symbol ARBT_Free; initial 0
- free amount in filtrate [filtrate compartment]: symbol AFiltrate_Free; initial 0
- metallothionine bound amount in filtrate [filtrate compartment]: symbol AFiltrate_MT; initial 0
- amount urine from filtrate [urine compartment]: symbol AUrineFiltrate; initial 0
- amount in urine from kidney tissue [urine compartment]: symbol AUrineKidneyTissue; initial 0
- amount in feces from unabsorbed GI lumen fraction [feces compartment]: symbol AFecesUnabsorbed; initial 0
- amount in feces from biliary excretion [feces compartment]: symbol AFecesBile; initial 0
- amount in feces from from intestine walls excreted [feces compartment]: symbol AFecesIT; initial 0

Reactions
1. _J0: amount in lung [Lung] <=> amount in gut lumen [GI Lumen]
   rate = C4 * ALU
2. _J1: amount in lung [Lung] <=> free amount in extra tissue blood [Extra Tissue Blood]
   rate = uptake2_Lung
3. _J2: amount in lung [Lung] <=> Plasma protein bound amount in extra tissue blood [Extra Tissue Blood]
   rate = uptake1_Lung
4. _J3: amount in gut lumen [GI Lumen] <=> free amount in liver blood [liver blood]
   rate = uptake2_GI
5. _J4: amount in gut lumen [GI Lumen] <=> Plasma protein bound amount in liver blood [liver blood]
   rate = uptake1_GI
6. _J5: free amount in extra tissue blood [Extra Tissue Blood] <=> free amount in liver blood [liver blood]
   rate = QL * CABlood_Free
7. _J6: Plasma protein bound amount in extra tissue blood [Extra Tissue Blood] <=> Plasma protein bound amount in liver blood [liver blood]
   rate = QL * CABlood_PP
8. _J7: Red blood cell bound amount in extra tissue blood [Extra Tissue Blood] <=> Red blood cell bound amount in liver blood [liver blood]
   rate = QL * CABlood_RBC
9. _J8: free amount in extra tissue blood [Extra Tissue Blood] <=> free amount in kidney blood [kidney blood]
   rate = QK * CABlood_Free
10. _J9: Plasma protein bound amount in extra tissue blood [Extra Tissue Blood] <=> Plasma protein bound amount in kidney blood [kidney blood]
   rate = QK * CABlood_PP
11. _J10: Red blood cell bound amount in extra tissue blood [Extra Tissue Blood] <=> Red blood cell bound amount in kidney blood [kidney blood]
   rate = QK * CABlood_RBC
12. _J11: free amount in extra tissue blood [Extra Tissue Blood] <=> free amount in rest of body blood [rest of body blood]
   rate = QRB * CABlood_Free
13. _J12: Plasma protein bound amount in extra tissue blood [Extra Tissue Blood] <=> Plasma protein bound amount in rest of body blood [rest of body blood]
   rate = QRB * CABlood_PP
14. _J13: Red blood cell bound amount in extra tissue blood [Extra Tissue Blood] <=> Red blood cell bound amount in rest of body blood [rest of body blood]
   rate = QRB * CABlood_RBC
15. _J14: Plasma protein bound amount in extra tissue blood [Extra Tissue Blood] <=> free amount in extra tissue blood [Extra Tissue Blood]
   rate = k5 * AETB_PP
16. _J15: free amount in extra tissue blood [Extra Tissue Blood] <=> Plasma protein bound amount in extra tissue blood [Extra Tissue Blood]
   rate = k6 * AETB_Free * PP
17. _J16: Red blood cell bound amount in extra tissue blood [Extra Tissue Blood] <=> free amount in extra tissue blood [Extra Tissue Blood]
   rate = C16 * AETB_RBC
18. _J17: free amount in extra tissue blood [Extra Tissue Blood] <=> Red blood cell bound amount in extra tissue blood [Extra Tissue Blood]
   rate = CX * AETB_Free * RBC
19. _J18: free amount in liver blood [liver blood] <=> free amount in extra tissue blood [Extra Tissue Blood]
   rate = QL * CVLiverB_Free
20. _J19: free amount in liver blood [liver blood] <=> Plasma protein bound amount in liver blood [liver blood]
   rate = k6 * ALiverB_Free * PP
21. _J20: free amount in liver blood [liver blood] <=> Red blood cell bound amount in liver blood [liver blood]
   rate = CX * ALiverB_Free * RBC
22. _J21: Plasma protein bound amount in liver blood [liver blood] <=> Plasma protein bound amount in extra tissue blood [Extra Tissue Blood]
   rate = QL * CVLiverB_PP
23. _J22: Plasma protein bound amount in liver blood [liver blood] <=> free amount in liver blood [liver blood]
   rate = k5 * ALiverB_PP
24. _J23: Red blood cell bound amount in liver blood [liver blood] <=> Red blood cell bound amount in extra tissue blood [Extra Tissue Blood]
   rate = QL * CVLiverB_RBC
25. _J24: Red blood cell bound amount in liver blood [liver blood] <=> free amount in liver blood [liver blood]
   rate = C16 * ALiverB_RBC
26. _J25: free amount in liver tissue [liver tissue] <=> free amount in liver blood [liver blood]
   rate = C13 * CLiverT_Free
27. _J26: free amount in liver blood [liver blood] <=> free amount in liver tissue [liver tissue]
   rate = C12 * CVLiverB_Free
28. _J27: metallothionine bound amount in liver tissue [liver tissue] <=> free amount in liver tissue [liver tissue]
   rate = k12 * ALiverT_MT
29. _J28: free amount in liver tissue [liver tissue] <=> metallothionine bound amount in liver tissue [liver tissue]
   rate = k13 * ALiverT_Free * MTL
30. _J29: metallothionine bound amount in liver tissue [liver tissue] <=> Plasma protein bound amount in liver blood [liver blood]
   rate = C14 * CLiverT_MT
31. _J30: free amount in kidney blood [kidney blood] <=> free amount in extra tissue blood [Extra Tissue Blood]
   rate = QK * CVKidneyB_Free
32. _J31: free amount in kidney blood [kidney blood] <=> Plasma protein bound amount in kidney blood [kidney blood]
   rate = k6 * AKidneyB_Free * PP
33. _J32: free amount in kidney blood [kidney blood] <=> Red blood cell bound amount in kidney blood [kidney blood]
   rate = CX * AKidneyB_Free * RBC
34. _J33: Plasma protein bound amount in kidney blood [kidney blood] <=> Plasma protein bound amount in extra tissue blood [Extra Tissue Blood]
   rate = QK * CVKidneyB_PP
35. _J34: Plasma protein bound amount in kidney blood [kidney blood] <=> free amount in kidney blood [kidney blood]
   rate = k5 * AKidneyB_PP
36. _J35: Red blood cell bound amount in kidney blood [kidney blood] <=> Red blood cell bound amount in extra tissue blood [Extra Tissue Blood]
   rate = QK * CVKidneyB_RBC
37. _J36: Red blood cell bound amount in kidney blood [kidney blood] <=> free amount in kidney blood [kidney blood]
   rate = C16 * AKidneyB_RBC
38. _J37: metallothionine bound amount in kidney tissue [Kidney tissue] <=> free amount in kidney tissue [Kidney tissue]
   rate = k20 * AKidneyT_MT
39. _J38: free amount in kidney tissue [Kidney tissue] <=> metallothionine bound amount in kidney tissue [Kidney tissue]
   rate = k21 * AKidneyT_Free * MTK
40. _J39: free amount in kidney tissue [Kidney tissue] <=> free amount in kidney blood [kidney blood]
   rate = C18 * CKidneyT_Free
41. _J40: metallothionine bound amount in filtrate [filtrate compartment] <=> metallothionine bound amount in kidney tissue [Kidney tissue]
   rate = C17 * AFiltrate_MT
42. _J41: free amount in rest of body blood [rest of body blood] <=> free amount in extra tissue blood [Extra Tissue Blood]
   rate = QRB * CVRBB_Free
43. _J42: free amount in rest of body blood [rest of body blood] <=> Plasma protein bound amount in rest of body blood [rest of body blood]
   rate = k6 * ARBB_Free * PP
44. _J43: free amount in rest of body blood [rest of body blood] <=> Red blood cell bound amount in rest of body blood [rest of body blood]
   rate = CX * ARBB_Free * RBC
45. _J44: Plasma protein bound amount in rest of body blood [rest of body blood] <=> Plasma protein bound amount in extra tissue blood [Extra Tissue Blood]
   rate = QRB * CVRBB_PP
46. _J45: Plasma protein bound amount in rest of body blood [rest of body blood] <=> free amount in rest of body blood [rest of body blood]
   rate = k5 * ARBB_PP
47. _J46: Red blood cell bound amount in rest of body blood [rest of body blood] <=> Red blood cell bound amount in extra tissue blood [Extra Tissue Blood]
   rate = QRB * CVRBB_RBC
48. _J47: Red blood cell bound amount in rest of body blood [rest of body blood] <=> free amount in rest of body blood [rest of body blood]
   rate = C16 * ARBB_RBC
49. _J48: free amount in rest of body tissue [rest of body tissue] <=> free amount in rest of body blood [rest of body blood]
   rate = C10 * CRBT_Free
50. _J49: free amount in rest of body blood [rest of body blood] <=> free amount in rest of body tissue [rest of body tissue]
   rate = C9 * CVRBB_Free
51. _J50: free amount in kidney blood [kidney blood] <=> free amount in filtrate [filtrate compartment]
   rate = k16 * CVKidneyB_Free
52. _J51: Plasma protein bound amount in kidney blood [kidney blood] <=> metallothionine bound amount in filtrate [filtrate compartment]
   rate = k15 * CVKidneyB_PP
53. _J52: free amount in filtrate [filtrate compartment] <=> amount urine from filtrate [urine compartment]
   rate = k18 * AFiltrate_Free
54. _J53: metallothionine bound amount in filtrate [filtrate compartment] <=> amount urine from filtrate [urine compartment]
   rate = (1 - C17) * AFiltrate_MT
55. _J54: free amount in kidney tissue [Kidney tissue] <=> amount in urine from kidney tissue [urine compartment]
   rate = C19 * AKidneyT_Free
56. _J55: metallothionine bound amount in kidney tissue [Kidney tissue] <=> amount in urine from kidney tissue [urine compartment]
   rate = C19 * AKidneyT_MT
57. _J56: free amount in liver tissue [liver tissue] <=> amount in feces from biliary excretion [feces compartment]
   rate = C15 * ALiverT_Free
58. _J57: free amount in rest of body tissue [rest of body tissue] <=> amount in feces from from intestine walls excreted [feces compartment]
   rate = C11 * ARBT_Free

Rules and equations
- VB = FVB * BWl
- VL = Iwa * (BWl / BWa)^0.85
- VLiverB = FVLB * VL
- VLiverT = (1 - FVLB) * VL
- VK = kwa * (BWl / BWa)^0.84
- VKidneyB = FVKB * VK
- VKidneyT = (1 - FVKB) * VK
- A = VB - VLiverB - VKidneyB
- B = BWl - VL - VK
- VETB = (A - FVRBB * B) / (1 - FVRBB)
- VRB = B - VETB
- VRBB = FVRBB * VRB
- VRBT = (1 - FVRBB) * VRB
- Lbm = 0.88 * BWl
- tmp = (Lbm - 8.58) / 0.0272 / 1000
- UCER = {0.5 if tmp < 0.5; otherwise tmp}
- QCB = 15 * BWl^0.74 * 24
- QL = FQL * QCB
- QK = FQK * QCB
- FQRB = 1 - FQL - FQK
- QRB = FQRB * QCB
- C14 = f9 * QL
- C13 = f10 * QL
- C12 = f11 * QL
- k15 = f15 * QK
- k16 = f16 * QK
- C17 = {C17x - C17x / 3 * (year - 30) / 50 if year > 30; otherwise C17x}
- C19 = {C19x + C21 * (year - 30) if year > 30; otherwise C19x}
- C18 = f22 * QK
- C10 = f23 * QRB
- C9 = f24 * QRB
- CABlood_Free = AETB_Free / VETB
- CABlood_PP = AETB_PP / VETB
- CABlood_RBC = AETB_RBC / VETB
- CVLiverB_Free = ALiverB_Free / VLiverB
- CVLiverB_PP = ALiverB_PP / VLiverB
- CVLiverB_RBC = ALiverB_RBC / VLiverB
- CLiverT_Free = ALiverT_Free / VLiverT
- CLiverT_MT = ALiverT_MT / VLiverT
- CVKidneyB_Free = AKidneyB_Free / VKidneyB
- CVKidneyB_PP = AKidneyB_PP / VKidneyB
- CVKidneyB_RBC = AKidneyB_RBC / VKidneyB
- CKidneyT_Free = AKidneyT_Free / VKidneyT
- CKidneyT_MT = AKidneyT_MT / VKidneyT
- CVRBB_Free = ARBB_Free / VRBB
- CVRBB_PP = ARBB_PP / VRBB
- CVRBB_RBC = ARBB_RBC / VRBB
- CRBT_Free = ARBT_Free / VRBT
- uptakeTotal_Lung = C3 * ALU
- uptake1_Lung = {0 if uptakeTotal_Lung + uptakeTotal_GI <= 0; C8 * uptakeTotal_Lung / (uptakeTotal_Lung + uptakeTotal_GI) if C7 * (uptakeTotal_Lung + uptakeTotal_GI) > C8; otherwise C7 * uptakeTotal_Lung}
- uptakeTotal_GI = C6 * AGILumen
- uptake2_Lung = uptakeTotal_Lung - uptake1_Lung
- uptake1_GI = {0 if uptakeTotal_Lung + uptakeTotal_GI <= 0; C8 * uptakeTotal_GI / (uptakeTotal_Lung + uptakeTotal_GI) if C7 * (uptakeTotal_Lung + uptakeTotal_GI) > C8; otherwise C7 * uptakeTotal_GI}
- uptake2_GI = uptakeTotal_GI - uptake1_GI

Parameters
BWa (average bodyweight) = 88 10^3 gram; BWl (age-dependent bodyweight) = 88 10^3 gram; year (Age) = 35 31557600*second; FVB (Fractional total blood volume) = 0.067 dimensionless; Iwa (Average adult liver weight) = 1.8 10^3 gram; FVLB (Fractional Liver Blood volume) = 0.11 dimensionless; kwa (Average adult kidney weight) = 0.31 10^3 gram; FVKB (Fractional kidney blood volume) = 0.36 dimensionless; FVRBB (Fractional RB blood volume) = 0.02182 dimensionless; FQL (fraction of blood flow to liver) = 0.25 dimensionless; FQK (fraction of blood flow to kidney) = 0.19 dimensionless; C1 (Fraction of inhaled Cd that is deposited in nasopharyngeal and tracheobronchial regions but ending up being orally ingested) = 0.1 dimensionless
C5 (Fraction of Cd in GI tract to be absorbed) = 0.05 dimensionless; C7 (Fraction of Cd absorbed as CdMT) = 0.25 dimensionless; C3 (Rate constant of absorption of Cd in Lung to ETB) = 0.05 86400*second^-1; C4 (Rate constant of transfer of Cd in Lung to GI-tract) = 0.005 86400*second^-1; C6 (Rate constant of absorption of Cd in Intestine lumen to Liver Blood) = 0.05 86400*second^-1; C8 (Maximum CdMT absorption rate) = 1 86400*second^-1; k5 (Rate constant of dissociation of plasma protein-bound Cd (CdPP) into Free Cd and PP) = 20 86400*second^-1; k6 (Rate constant of association of Free Cd and PP to form CdPP) = 80 86400*second^-1; CX (Rate constant of sequestration of Free Cd into RBC) = 4 86400*second^-1; C16 (Rate constant of CdRBC turnover) = 0.012 86400*second^-1; f9 (Coefficient of CdMT efflux from Liver Tissue to Liver Blood relative to Liver Blood flow) = 5e-07 dimensionless; f10 (Coefficient of Free Cd efflux from Liver Tissue to Liver Blood relative to Liver Blood flow) = 1.98e-08 dimensionless
f11 (Coefficient of Free Cd influx from Liver Blood to Liver Tissue relative to Liver Blood flow) = 0.65 dimensionless; k12 (Rate constant of dissociation of CdMT into Free Cd and MT in Liver Tissue) = 20 86400*second^-1; k13 (Rate constant of association of Free Cd and MT to form CdMT in Liver Tissue) = 667 86400*second^-1; C15 (Rate constant of Free Cd excretion from Liver Tissue to feces via bile) = 0.00165 86400*second^-1; f15 (Coefficient of CdMT filtration from Kidney Blood to Filtrate relative to Kidney Blood flow) = 0.023 dimensionless; f16 (Coefficient of Free Cd filtration from Kidney Blood to Filtrate relative to Kidney Blood flow) = 0.099 dimensionless; C17x (Age-dependent rate constant of CdMT reabsorption from Filtrate to Kidney Tissue) = 0.95 86400*second^-1; k18 (Rate constant of Free Cd excretion from Filtrate to urine) = 1 86400*second^-1; C21 (Coefficient of increase of rate constant of Free Cd and CdMT excretion from Kidney Tissue to urine for age >30 (unit in /d y)) = 7.7e-07; C19x (Age-dependent rate constant of Free Cd and CdMT excretion from Kidney Tissue to urine) = 9.8e-05 86400*second^-1; k20 (Rate constant of dissociation of CdMT in Kidney Tissue into Free Cd and MT in Kidney Tissue) = 20 86400*second^-1; k21 (Rate constant of association of Free Cd and MT to form CdMT in Kidney Tissue) = 11.11 86400*second^-1
f22 (Coefficient of Free Cd efflux from Kidney Tissue to Kidney Blood relative to Kidney Blood flow) = 4e-09 dimensionless; f23 (Coefficient of Free Cd efflux from RB Tissue to RB Blood relative to RB Blood flow) = 2e-05 dimensionless; f24 (Coefficient of Free Cd influx from RB Blood to RB Tissue relative to RB Blood flow) = 1 dimensionless; C11 (Rate constant of Cd excretion from RB Tissue to feces representing fecal Cd sourced from intestine excretion and intestine wall sloughing) = 0.0001 86400*second^-1; PP (Free plasma protein) = 1 dimensionless; RBC (Free red blood cells) = 1 dimensionless; MTL (Free Metallothionine in Liver Tissue) = 1 dimensionless; MTK (Free Metallothionine in Kidney Tissue) = 1 dimensionless

Initial assignments
- ExtraTissueBlood = VETB
- LiverBlood = VLiverB
- LiverTissue = VLiverT
- KidneyBlood = VKidneyB
- KidneyTissue = VKidneyT
- RestofBodyBlood = VRBB
- RestofBodyTissue = VRBT

This is pbk_cd_cui_2026 (SBML model, repository fair-pbk/pbk-cd).



Cd PBK (Cui et al, 2026): Notes: Some changes in parameters needs to be set active when modeling factory dust and women